Protein: AREL1 (apoptosis resistant E3 ubiquitin protein ligase 1)
Species: Homo sapiens
Database: PhosphoSitePlus regulatory sites
Protein type: Membrane protein, integral; UBIQUITIN LIGASE; Ubiquitin conjugating system; Ubiquitin ligase
UniProt: O15033-2

Modified sites with a known effect (1):
- T783 phosphorylation: IAAPTHStLPTAHT_ | domain HECT | function: protein degradation; molecular association, regulation | protein binding: AREL1 iso2 (induced) | PMID 27162139
